Organism: Thermofilum pendens (strain DSM 2475 / Hrk 5)

Member: GTP-dependent dephospho-CoA kinase, gene Tpen_0578, UniProt A1RXQ3, EC 2.7.1.237
  3'-dephospho-CoA + GTP = GDP + CoA + H(+) [RHEA:61156]
  Function: Catalyzes the GTP-dependent phosphorylation of the 3'-hydroxyl group of dephosphocoenzyme A to form coenzyme A (CoA).
  Evidence for the pathway: by sequence model

Pathway: coenzyme A biosynthesis (cofactor biosynthesis) in Thermofilum pendens (strain DSM 2475 / Hrk 5).
